manganese chloride (part 11 of 21)
Homo sapiens, Comparative Toxicogenomics Database, MeSH C025340

- [manganese chloride results in increased abundance of Manganese] which results in decreased expression of MKNK1 mRNA (PMID 39836092)
- [manganese chloride results in increased abundance of Manganese] which results in increased expression of MKNK2 mRNA (PMID 39836092)
- [[sodium arsenite results in increased abundance of Arsenic] co-treated with [manganese chloride results in increased abundance of Manganese]] results in increased expression of MKNK2 mRNA (PMID 39836092)
- [manganese chloride results in increased abundance of Manganese] which results in decreased expression of MKRN2 mRNA (PMID 39836092)
- [[sodium arsenite results in increased abundance of Arsenic] co-treated with [manganese chloride results in increased abundance of Manganese]] results in decreased expression of MKX mRNA (PMID 39836092)
- [[sodium arsenite results in increased abundance of Arsenic] co-treated with [manganese chloride results in increased abundance of Manganese]] results in increased expression of MLLT1 mRNA (PMID 39836092)
- [[sodium arsenite results in increased abundance of Arsenic] co-treated with [manganese chloride results in increased abundance of Manganese]] results in increased expression of MLLT11 mRNA (PMID 39836092)
- [[sodium arsenite results in increased abundance of Arsenic] co-treated with [manganese chloride results in increased abundance of Manganese]] results in decreased expression of MMAB mRNA (PMID 39836092)
- [manganese chloride results in increased abundance of Manganese] which results in increased expression of MMP1 mRNA (PMID 39836092)
- [[sodium arsenite results in increased abundance of Arsenic] co-treated with [manganese chloride results in increased abundance of Manganese]] results in increased expression of MMP1 mRNA (PMID 39836092)
- [manganese chloride results in increased abundance of Manganese] which results in increased expression of MMP14 mRNA (PMID 39836092)
- [[sodium arsenite results in increased abundance of Arsenic] co-treated with [manganese chloride results in increased abundance of Manganese]] results in decreased expression of MMP16 mRNA (PMID 39836092)
- [manganese chloride results in increased abundance of Manganese] which results in decreased expression of MMS19 mRNA (PMID 39836092)
- [[sodium arsenite results in increased abundance of Arsenic] co-treated with [manganese chloride results in increased abundance of Manganese]] results in decreased expression of MMS19 mRNA (PMID 39836092)
- [[sodium arsenite results in increased abundance of Arsenic] co-treated with [manganese chloride results in increased abundance of Manganese]] results in decreased expression of MN1 mRNA (PMID 39836092)
- [manganese chloride results in increased abundance of Manganese] which results in increased expression of MNT mRNA (PMID 39836092)
- [[sodium arsenite results in increased abundance of Arsenic] co-treated with [manganese chloride results in increased abundance of Manganese]] results in increased expression of MOB2 mRNA (PMID 39836092)
- [[sodium arsenite results in increased abundance of Arsenic] co-treated with [manganese chloride results in increased abundance of Manganese]] results in increased expression of MORC2 mRNA (PMID 39836092)
- [[sodium arsenite results in increased abundance of Arsenic] co-treated with [manganese chloride results in increased abundance of Manganese]] results in increased expression of MORC4 mRNA (PMID 39836092)
- [[sodium arsenite results in increased abundance of Arsenic] co-treated with [manganese chloride results in increased abundance of Manganese]] results in increased expression of MORF4L2 mRNA (PMID 39836092)
- [[sodium arsenite results in increased abundance of Arsenic] co-treated with [manganese chloride results in increased abundance of Manganese]] results in decreased expression of MORN1 mRNA (PMID 39836092)
- [manganese chloride results in increased abundance of Manganese] which results in increased expression of MORN2 mRNA (PMID 39836092)
- [manganese chloride results in increased abundance of Manganese] which results in increased expression of MOSMO mRNA (PMID 39836092)
- [manganese chloride results in increased abundance of Manganese] which results in increased expression of MOSPD1 mRNA (PMID 39836092)
- [manganese chloride results in increased abundance of Manganese] which results in increased expression of MOSPD2 mRNA (PMID 39836092)
- [[sodium arsenite results in increased abundance of Arsenic] co-treated with [manganese chloride results in increased abundance of Manganese]] results in decreased expression of MOXD1 mRNA (PMID 39836092)
- [[sodium arsenite results in increased abundance of Arsenic] co-treated with [manganese chloride results in increased abundance of Manganese]] results in increased expression of MPC1 mRNA (PMID 39836092)
- [manganese chloride results in increased abundance of Manganese] which results in decreased expression of MPDZ mRNA (PMID 39836092)
- [[sodium arsenite results in increased abundance of Arsenic] co-treated with [manganese chloride results in increased abundance of Manganese]] results in decreased expression of MPDZ mRNA (PMID 39836092)
- [[sodium arsenite results in increased abundance of Arsenic] co-treated with [manganese chloride results in increased abundance of Manganese]] results in increased expression of MPHOSPH6 mRNA (PMID 39836092)
- [manganese chloride results in increased abundance of Manganese] which results in decreased expression of MPHOSPH9 mRNA (PMID 39836092)
- [[sodium arsenite results in increased abundance of Arsenic] co-treated with [manganese chloride results in increased abundance of Manganese]] results in decreased expression of MPHOSPH9 mRNA (PMID 39836092)
- [manganese chloride results in increased abundance of Manganese] which results in increased expression of MPLKIP mRNA (PMID 39836092)
- diphenyleneiodonium inhibits the reaction [manganese chloride promotes the reaction [N-Formylmethionine Leucyl-Phenylalanine results in increased activity of MPO protein]] (PMID 22906169)
- manganese chloride promotes the reaction [N-Formylmethionine Leucyl-Phenylalanine results in increased activity of MPO protein] (PMID 22906169)
- manganese chloride promotes the reaction [Tetradecanoylphorbol Acetate results in increased activity of MPO protein] (PMID 22906169)
- Sodium Azide inhibits the reaction [manganese chloride promotes the reaction [N-Formylmethionine Leucyl-Phenylalanine results in increased activity of MPO protein]] (PMID 22906169)
- [[sodium arsenite results in increased abundance of Arsenic] co-treated with [manganese chloride results in increased abundance of Manganese]] results in decreased expression of MPV17 mRNA (PMID 39836092)
- [[sodium arsenite results in increased abundance of Arsenic] co-treated with [manganese chloride results in increased abundance of Manganese]] results in decreased expression of MRC2 mRNA (PMID 39836092)
- [manganese chloride results in increased abundance of Manganese] which results in increased expression of MRE11 mRNA (PMID 39836092)
- [[sodium arsenite results in increased abundance of Arsenic] co-treated with [manganese chloride results in increased abundance of Manganese]] results in increased expression of MRM3 mRNA (PMID 39836092)
- [[sodium arsenite results in increased abundance of Arsenic] co-treated with [manganese chloride results in increased abundance of Manganese]] results in decreased expression of MRNIP mRNA (PMID 39836092)
- [[sodium arsenite results in increased abundance of Arsenic] co-treated with [manganese chloride results in increased abundance of Manganese]] results in increased expression of MRPL12 mRNA (PMID 39836092)
- [manganese chloride results in increased abundance of Manganese] which results in increased expression of MRPL14 mRNA (PMID 39836092)
- [manganese chloride results in increased abundance of Manganese] which results in increased expression of MRPL15 mRNA (PMID 39836092)
- [[sodium arsenite results in increased abundance of Arsenic] co-treated with [manganese chloride results in increased abundance of Manganese]] results in increased expression of MRPL15 mRNA (PMID 39836092)
- [[sodium arsenite results in increased abundance of Arsenic] co-treated with [manganese chloride results in increased abundance of Manganese]] results in increased expression of MRPL2 mRNA (PMID 39836092)
- [manganese chloride results in increased abundance of Manganese] which results in increased expression of MRPL21 mRNA (PMID 39836092)
- [[sodium arsenite results in increased abundance of Arsenic] co-treated with [manganese chloride results in increased abundance of Manganese]] results in increased expression of MRPL21 mRNA (PMID 39836092)
- [[sodium arsenite results in increased abundance of Arsenic] co-treated with [manganese chloride results in increased abundance of Manganese]] results in increased expression of MRPL23 mRNA (PMID 39836092)
- [manganese chloride results in increased abundance of Manganese] which results in decreased expression of MRPL28 mRNA (PMID 39836092)
- [[sodium arsenite results in increased abundance of Arsenic] co-treated with [manganese chloride results in increased abundance of Manganese]] results in increased expression of MRPL32 mRNA (PMID 39836092)
- [manganese chloride results in increased abundance of Manganese] which results in increased expression of MRPL4 mRNA (PMID 39836092)
- [manganese chloride results in increased abundance of Manganese] which results in increased expression of MRPL40 mRNA (PMID 39836092)
- [[sodium arsenite results in increased abundance of Arsenic] co-treated with [manganese chloride results in increased abundance of Manganese]] results in increased expression of MRPL40 mRNA (PMID 39836092)
- [[sodium arsenite results in increased abundance of Arsenic] co-treated with [manganese chloride results in increased abundance of Manganese]] results in increased expression of MRPS11 mRNA (PMID 39836092)
- [manganese chloride results in increased abundance of Manganese] which results in increased expression of MRPS23 mRNA (PMID 39836092)
- [manganese chloride results in increased abundance of Manganese] which results in increased expression of MRPS33 mRNA (PMID 39836092)
- [manganese chloride results in increased abundance of Manganese] which results in increased expression of MRPS35 mRNA (PMID 39836092)
- [[sodium arsenite results in increased abundance of Arsenic] co-treated with [manganese chloride results in increased abundance of Manganese]] results in increased expression of MRPS35 mRNA (PMID 39836092)
- [[sodium arsenite results in increased abundance of Arsenic] co-treated with [manganese chloride results in increased abundance of Manganese]] results in increased expression of MRPS5 mRNA (PMID 39836092)
- [[sodium arsenite results in increased abundance of Arsenic] co-treated with [manganese chloride results in increased abundance of Manganese]] results in increased expression of MRPS9 mRNA (PMID 39836092)
- [manganese chloride results in increased abundance of Manganese] which results in increased expression of MRRF mRNA (PMID 39836092)
- [[sodium arsenite results in increased abundance of Arsenic] co-treated with [manganese chloride results in increased abundance of Manganese]] results in increased expression of MRS2 mRNA (PMID 39836092)
- [[sodium arsenite results in increased abundance of Arsenic] co-treated with [manganese chloride results in increased abundance of Manganese]] results in increased expression of MRTO4 mRNA (PMID 39836092)
- [manganese chloride results in increased abundance of Manganese] which results in increased expression of MSANTD3 mRNA (PMID 39836092)
- [[sodium arsenite results in increased abundance of Arsenic] co-treated with [manganese chloride results in increased abundance of Manganese]] results in increased expression of MSANTD3 mRNA (PMID 39836092)
- [[sodium arsenite results in increased abundance of Arsenic] co-treated with [manganese chloride results in increased abundance of Manganese]] results in decreased expression of MSI2 mRNA (PMID 39836092)
- [[sodium arsenite results in increased abundance of Arsenic] co-treated with [manganese chloride results in increased abundance of Manganese]] results in decreased expression of MSMO1 mRNA (PMID 39836092)
- [[sodium arsenite results in increased abundance of Arsenic] co-treated with [manganese chloride results in increased abundance of Manganese]] results in increased expression of MSN mRNA (PMID 39836092)
- [manganese chloride results in increased abundance of Manganese] which results in increased expression of MSX2 mRNA (PMID 39836092)
- [manganese chloride results in increased abundance of Manganese] which results in increased expression of MT1A mRNA (PMID 39836092)
- [[sodium arsenite results in increased abundance of Arsenic] co-treated with [manganese chloride results in increased abundance of Manganese]] results in increased expression of MT1A mRNA (PMID 39836092)
- [[sodium arsenite results in increased abundance of Arsenic] co-treated with [manganese chloride results in increased abundance of Manganese]] results in increased expression of MT1F mRNA (PMID 39836092)
- [[sodium arsenite results in increased abundance of Arsenic] co-treated with [manganese chloride results in increased abundance of Manganese]] results in increased expression of MT1G mRNA (PMID 39836092)
- [manganese chloride results in increased abundance of Manganese] which results in increased expression of MT1L mRNA (PMID 39836092)
- [[sodium arsenite results in increased abundance of Arsenic] co-treated with [manganese chloride results in increased abundance of Manganese]] results in increased expression of MT1L mRNA (PMID 39836092)
- [[sodium arsenite results in increased abundance of Arsenic] co-treated with [manganese chloride results in increased abundance of Manganese]] results in increased expression of MT1M mRNA (PMID 39836092)
- [manganese chloride results in increased abundance of Manganese] which results in increased expression of MT1X mRNA (PMID 39836092)
- [[sodium arsenite results in increased abundance of Arsenic] co-treated with [manganese chloride results in increased abundance of Manganese]] results in increased expression of MT1X mRNA (PMID 39836092)
- [manganese chloride results in increased abundance of Manganese] which results in increased expression of MT2A mRNA (PMID 39836092)
- [[sodium arsenite results in increased abundance of Arsenic] co-treated with [manganese chloride results in increased abundance of Manganese]] results in increased expression of MT2A mRNA (PMID 39836092)
- [manganese chloride results in increased abundance of Manganese] which results in decreased expression of MTA2 mRNA (PMID 39836092)
- [[sodium arsenite results in increased abundance of Arsenic] co-treated with [manganese chloride results in increased abundance of Manganese]] results in decreased expression of MTERF1 mRNA (PMID 39836092)
- [manganese chloride results in increased abundance of Manganese] which results in increased expression of MTERF3 mRNA (PMID 39836092)
- [[sodium arsenite results in increased abundance of Arsenic] co-treated with [manganese chloride results in increased abundance of Manganese]] results in increased expression of MTF1 mRNA (PMID 39836092)
- [[sodium arsenite results in increased abundance of Arsenic] co-treated with [manganese chloride results in increased abundance of Manganese]] results in increased expression of MTFR1 mRNA (PMID 39836092)
- [[sodium arsenite results in increased abundance of Arsenic] co-treated with [manganese chloride results in increased abundance of Manganese]] results in decreased expression of MTFR1L mRNA (PMID 39836092)
- [manganese chloride results in increased abundance of Manganese] which results in decreased expression of MTG1 mRNA (PMID 39836092)
- [[sodium arsenite results in increased abundance of Arsenic] co-treated with [manganese chloride results in increased abundance of Manganese]] results in decreased expression of MTG1 mRNA (PMID 39836092)
- [[sodium arsenite results in increased abundance of Arsenic] co-treated with [manganese chloride results in increased abundance of Manganese]] results in increased expression of MTIF2 mRNA (PMID 39836092)
- [[sodium arsenite results in increased abundance of Arsenic] co-treated with [manganese chloride results in increased abundance of Manganese]] results in increased expression of MTMR14 mRNA (PMID 39836092)
- corynoxine B promotes the reaction [manganese chloride results in decreased phosphorylation of MTOR protein] (PMID 30578841)
- [manganese chloride results in increased abundance of Manganese] which results in decreased expression of MTOR mRNA (PMID 39836092)
- [[sodium arsenite results in increased abundance of Arsenic] co-treated with [manganese chloride results in increased abundance of Manganese]] results in decreased expression of MTOR mRNA (PMID 39836092)
- [[sodium arsenite results in increased abundance of Arsenic] co-treated with [manganese chloride results in increased abundance of Manganese]] results in increased expression of MTPAP mRNA (PMID 39836092)
- [[sodium arsenite results in increased abundance of Arsenic] co-treated with [manganese chloride results in increased abundance of Manganese]] results in decreased expression of MTRNR2L6 mRNA (PMID 39836092)
- [manganese chloride results in increased abundance of Manganese] which results in increased expression of MTSS1 mRNA (PMID 39836092)
- [[sodium arsenite results in increased abundance of Arsenic] co-treated with [manganese chloride results in increased abundance of Manganese]] results in increased expression of MTSS1 mRNA (PMID 39836092)
- [manganese chloride results in increased abundance of Manganese] which results in increased expression of MTX1 mRNA (PMID 39836092)
- [[sodium arsenite results in increased abundance of Arsenic] co-treated with [manganese chloride results in increased abundance of Manganese]] results in increased expression of MTX1 mRNA (PMID 39836092)
- [[sodium arsenite results in increased abundance of Arsenic] co-treated with [manganese chloride results in increased abundance of Manganese]] results in decreased expression of MVK mRNA (PMID 39836092)
- [[sodium arsenite results in increased abundance of Arsenic] co-treated with [manganese chloride results in increased abundance of Manganese]] results in increased expression of MXD1 mRNA (PMID 39836092)
- [[sodium arsenite results in increased abundance of Arsenic] co-treated with [manganese chloride results in increased abundance of Manganese]] results in increased expression of MXI1 mRNA (PMID 39836092)
- [[sodium arsenite results in increased abundance of Arsenic] co-treated with [manganese chloride results in increased abundance of Manganese]] results in decreased expression of MYBL1 mRNA (PMID 39836092)
- [manganese chloride results in increased abundance of Manganese] which results in decreased expression of MYCBP2 mRNA (PMID 39836092)
- [[sodium arsenite results in increased abundance of Arsenic] co-treated with [manganese chloride results in increased abundance of Manganese]] results in increased expression of MYD88 mRNA (PMID 39836092)
- [manganese chloride results in increased abundance of Manganese] which results in increased expression of MYDGF mRNA (PMID 39836092)
- [[sodium arsenite results in increased abundance of Arsenic] co-treated with [manganese chloride results in increased abundance of Manganese]] results in increased expression of MYDGF mRNA (PMID 39836092)
- [manganese chloride results in increased abundance of Manganese] which results in decreased expression of MYEOV mRNA (PMID 39836092)
- [[sodium arsenite results in increased abundance of Arsenic] co-treated with [manganese chloride results in increased abundance of Manganese]] results in decreased expression of MYH10 mRNA (PMID 39836092)
- [manganese chloride results in increased abundance of Manganese] which results in decreased expression of MYH9 mRNA (PMID 39836092)
- [[sodium arsenite results in increased abundance of Arsenic] co-treated with [manganese chloride results in increased abundance of Manganese]] results in decreased expression of MYLK mRNA (PMID 39836092)
- [manganese chloride results in increased abundance of Manganese] which results in decreased expression of MYO10 mRNA (PMID 39836092)
- [[sodium arsenite results in increased abundance of Arsenic] co-treated with [manganese chloride results in increased abundance of Manganese]] results in decreased expression of MYO5C mRNA (PMID 39836092)
- [manganese chloride results in increased abundance of Manganese] which results in increased expression of MYO6 mRNA (PMID 39836092)
- [manganese chloride results in increased abundance of Manganese] which results in decreased expression of MYO9A mRNA (PMID 39836092)
- [[sodium arsenite results in increased abundance of Arsenic] co-treated with [manganese chloride results in increased abundance of Manganese]] results in decreased expression of MYO9A mRNA (PMID 39836092)
- [[sodium arsenite results in increased abundance of Arsenic] co-treated with [manganese chloride results in increased abundance of Manganese]] results in increased expression of MYOCD mRNA (PMID 39836092)
- [manganese chloride results in increased abundance of Manganese] which results in decreased expression of MYORG mRNA (PMID 39836092)
- [[sodium arsenite results in increased abundance of Arsenic] co-treated with [manganese chloride results in increased abundance of Manganese]] results in decreased expression of MYORG mRNA (PMID 39836092)
- [manganese chloride results in increased abundance of Manganese] which results in increased expression of MYPN mRNA (PMID 39836092)
- [manganese chloride results in increased abundance of Manganese] which results in decreased expression of NAA20 mRNA (PMID 39836092)
- [[sodium arsenite results in increased abundance of Arsenic] co-treated with [manganese chloride results in increased abundance of Manganese]] results in decreased expression of NAA40 mRNA (PMID 39836092)
- [[sodium arsenite results in increased abundance of Arsenic] co-treated with [manganese chloride results in increased abundance of Manganese]] results in increased expression of NAAA mRNA (PMID 39836092)
- [[sodium arsenite results in increased abundance of Arsenic] co-treated with [manganese chloride results in increased abundance of Manganese]] results in decreased expression of NAB1 mRNA (PMID 39836092)
- [manganese chloride results in increased abundance of Manganese] which results in increased expression of NABP1 mRNA (PMID 39836092)
- [[sodium arsenite results in increased abundance of Arsenic] co-treated with [manganese chloride results in increased abundance of Manganese]] results in increased expression of NABP1 mRNA (PMID 39836092)
- [[sodium arsenite results in increased abundance of Arsenic] co-treated with [manganese chloride results in increased abundance of Manganese]] results in decreased expression of NADK mRNA (PMID 39836092)
- [[sodium arsenite results in increased abundance of Arsenic] co-treated with [manganese chloride results in increased abundance of Manganese]] results in increased expression of NAF1 mRNA (PMID 39836092)
- [manganese chloride results in increased abundance of Manganese] which results in decreased expression of NAIP mRNA (PMID 39836092)
- [[sodium arsenite results in increased abundance of Arsenic] co-treated with [manganese chloride results in increased abundance of Manganese]] results in decreased expression of NAIP mRNA (PMID 39836092)
- [manganese chloride results in increased abundance of Manganese] which results in decreased expression of NALCN mRNA (PMID 39836092)
- [[sodium arsenite results in increased abundance of Arsenic] co-treated with [manganese chloride results in increased abundance of Manganese]] results in decreased expression of NALCN mRNA (PMID 39836092)
- [[sodium arsenite results in increased abundance of Arsenic] co-treated with [manganese chloride results in increased abundance of Manganese]] results in increased expression of NAMPT mRNA (PMID 39836092)
- [manganese chloride results in increased abundance of Manganese] which results in decreased expression of NAP1L4 mRNA (PMID 39836092)
- [[sodium arsenite results in increased abundance of Arsenic] co-treated with [manganese chloride results in increased abundance of Manganese]] results in increased expression of NARS1 mRNA (PMID 39836092)
- [[sodium arsenite results in increased abundance of Arsenic] co-treated with [manganese chloride results in increased abundance of Manganese]] results in increased expression of NAT10 mRNA (PMID 39836092)
- [[sodium arsenite results in increased abundance of Arsenic] co-treated with [manganese chloride results in increased abundance of Manganese]] results in increased expression of NAT8L mRNA (PMID 39836092)
- [manganese chloride results in increased abundance of Manganese] which results in decreased expression of NAV1 mRNA (PMID 39836092)
- [[sodium arsenite results in increased abundance of Arsenic] co-treated with [manganese chloride results in increased abundance of Manganese]] results in decreased expression of NAV1 mRNA (PMID 39836092)
- [manganese chloride results in increased abundance of Manganese] which results in decreased expression of NAV2 mRNA (PMID 39836092)
- [[sodium arsenite results in increased abundance of Arsenic] co-treated with [manganese chloride results in increased abundance of Manganese]] results in decreased expression of NAV2 mRNA (PMID 39836092)
- [[sodium arsenite results in increased abundance of Arsenic] co-treated with [manganese chloride results in increased abundance of Manganese]] results in increased expression of NAV3 mRNA (PMID 39836092)
- [[sodium arsenite results in increased abundance of Arsenic] co-treated with [manganese chloride results in increased abundance of Manganese]] results in decreased expression of NBEAL1 mRNA (PMID 39836092)
- [[sodium arsenite results in increased abundance of Arsenic] co-treated with [manganese chloride results in increased abundance of Manganese]] results in decreased expression of NBPF1 mRNA (PMID 39836092)
- [manganese chloride results in increased abundance of Manganese] which results in decreased expression of NBPF10 mRNA (PMID 39836092)
- [manganese chloride results in increased abundance of Manganese] which results in decreased expression of NBPF11 mRNA (PMID 39836092)
- [manganese chloride results in increased abundance of Manganese] which results in decreased expression of NBPF14 mRNA (PMID 39836092)
- [manganese chloride results in increased abundance of Manganese] which results in decreased expression of NBPF20 mRNA (PMID 39836092)
- [manganese chloride results in increased abundance of Manganese] which results in decreased expression of NBPF26 mRNA (PMID 39836092)
- [[sodium arsenite results in increased abundance of Arsenic] co-treated with [manganese chloride results in increased abundance of Manganese]] results in decreased expression of NCAPD2 mRNA (PMID 39836092)
- [manganese chloride results in increased abundance of Manganese] which results in increased expression of NCBP2AS2 mRNA (PMID 39836092)
- [[sodium arsenite results in increased abundance of Arsenic] co-treated with [manganese chloride results in increased abundance of Manganese]] results in increased expression of NCBP2AS2 mRNA (PMID 39836092)
- [[sodium arsenite results in increased abundance of Arsenic] co-treated with [manganese chloride results in increased abundance of Manganese]] results in decreased expression of NCKIPSD mRNA (PMID 39836092)
- [[sodium arsenite results in increased abundance of Arsenic] co-treated with [manganese chloride results in increased abundance of Manganese]] results in increased expression of NCLN mRNA (PMID 39836092)
- [[sodium arsenite results in increased abundance of Arsenic] co-treated with [manganese chloride results in increased abundance of Manganese]] results in decreased expression of NCOA2 mRNA (PMID 39836092)
- [[sodium arsenite results in increased abundance of Arsenic] co-treated with [manganese chloride results in increased abundance of Manganese]] results in decreased expression of NCOR2 mRNA (PMID 39836092)
- [[sodium arsenite results in increased abundance of Arsenic] co-treated with [manganese chloride results in increased abundance of Manganese]] results in increased expression of NCR3LG1 mRNA (PMID 39836092)
- [manganese chloride results in increased abundance of Manganese] which results in decreased expression of NCSTN mRNA (PMID 39836092)
- [manganese chloride results in increased abundance of Manganese] which results in decreased expression of ND5 mRNA (PMID 39836092)
- [[sodium arsenite results in increased abundance of Arsenic] co-treated with [manganese chloride results in increased abundance of Manganese]] results in decreased expression of ND5 mRNA (PMID 39836092)
- [manganese chloride results in increased abundance of Manganese] which results in increased expression of NDFIP1 mRNA (PMID 39836092)
- [[sodium arsenite results in increased abundance of Arsenic] co-treated with [manganese chloride results in increased abundance of Manganese]] results in decreased expression of NDRG3 mRNA (PMID 39836092)
- [manganese chloride results in increased abundance of Manganese] which results in decreased expression of NDST2 mRNA (PMID 39836092)
- [[sodium arsenite results in increased abundance of Arsenic] co-treated with [manganese chloride results in increased abundance of Manganese]] results in increased expression of NDUFAB1 mRNA (PMID 39836092)
- [[sodium arsenite results in increased abundance of Arsenic] co-treated with [manganese chloride results in increased abundance of Manganese]] results in increased expression of NDUFAF2 mRNA (PMID 39836092)
